Pathway figure: Underlying mechanisms in which H2S protects against hypertension
Paper: Role of Endothelial Dysfunction in Cardiovascular Diseases: The Link Between Inflammation and Hydrogen Sulfide. Hai-Jian Sun, et al. Front Pharmacol. 2019;10:1568. PMC6985156, F4
Candidate Mus musculus genes, from OCR of the figure and alias matching: hs, Bmp4, Nlrp3

Caption: Schematic illustration of underlying mechanisms in which H2S protects against hypertension. H2S lowers high blood pressure via vasodilatation by activation of vascular KATP channels and inhibition of Ca2+ influx. The PPARδ/PI3K/Akt/AMPK signaling pathway participates in H2S-induced NO production. These above events cause vasodilation. H2S inhibits ROS production via Nrf-2/HO-1 related redox sensitive signaling pathways. In addition, H2S treatment blunts increases in systolic blood pressure by inhibiting inflammation-related signaling pathways. H2S, hydrogen sulfide; NO, nitric oxide; Akt, protein kinase B; eNOS, endothelial NO synthase; PKG, protein kinase G; PI3K, phosphoinositide 3-kinase; PPARδ, peroxisome proliferators-activated receptor δ; AMPK, adenosine 5’-monophosphate (AMP)-activated protein kinase; Nrf2, nuclear factor erythroid 2-related factor 2; HO-1, heme oxygenase 1; NF-κB, nuclear factor-kappa B; BMP4, bone morphogenetic protein 4; COX-2, cyclooxygenase-2; NLRP3, nucleotide-binding oligomerization domain, leucine rich repeat, and pyrin domain-containing protein 3.
